MNXR102975: Phospholipase A1 (phosphatidylethanolamine, n-C14:0) (periplasm)

Reaction: H(+) (MNXM1) + tetradecanoate (MNXM314) + PE(0:0/14:0) (MNXM34809) = Phosphatidylethanolamine (ditetradecanoyl, n-C14:0) (MNXM733473) + H2O (WATER)
Mass and charge balanced.
Compounds:
- H(+) (MNXM1; mnx:PROTON), H, charge 1, SMILES [H+]
- tetradecanoate (MNXM314; chebi:30807), C14H27O2, charge -1, SMILES CCCCCCCCCCCCCC(=O)[O-]
- PE(0:0/14:0) (MNXM34809; chebi:145244), C19H40NO7P, charge 0, SMILES CCCCCCCCCCCCCC(=O)O[C@H](CO)COP(=O)(O)OCCN
- Phosphatidylethanolamine (ditetradecanoyl, n-C14:0) (MNXM733473; biggM:pe140), C33H66NO8P, charge 0, SMILES CCCCCCCCCCCCCC(=O)OCC(COP(=O)([O-])OCC[NH3+])OC(=O)CCCCCCCCCCCCC
- H2O (WATER; mnx:WATER), H2O, charge 0, SMILES [H]O[H]

The same reaction in each source database:
- BiGG PLIPA1E140pp (Phospholipase A1 (phosphatidylethanolamine, n-C14:0) (periplasm)): 2-Acyl-sn-glycero-3-phosphoethanolamine (n-C14:0) + H+ + Tetradecanoate (n-C14:0) = H2O H2O + Phosphatidylethanolamine (ditetradecanoyl, n-C14:0)
- VMH PLIPA1E140: Water + phosphatidylethanolamine (ditetradecanoyl, n-C14:0) => h + tetradecanoate (n-C14:0) + 2-Acyl-sn-glycero-3-phosphoethanolamine (n-C14:0)
